Caption: Proposed mechanisms of insulin receptor (IR) and IGF-1 receptor (IGF-1R)-mediated proliferation of IESCs under normal and resistant states. (a) A balance between the PI3K-dependent pathway regulating nutrient flow for cell survival and the ERK-dependent pathway regulating cell proliferation determines the cellular response to insulin and IGF-1 under normal conditions. (b) An imbalance in signaling between the two pathways may result in an uncoupling of the control mechanism between survival and proliferation in IESCs and lead to abnormal tissue renewal and function. (c) Inactivation of PI3K and/or ERK signaling molecules may induce insulin and IGF-1 resistance in IESCs and result in abnormal tissue renewal and function.
Paper: Insulin/IGF-1 enhances intestinal epithelial crypt proliferation through PI3K/Akt, and not ERK signaling in obese humans. Weinan Zhou, et al. Exp Biol Med (Maywood). 2018 Jul;243(11):911-916. PMC6108055, Figure 3
Pathway figure: Insulin receptor (IR) and IGF-1 receptor (IGF-1R)-mediated proliferation of IESCs
